A KEGG reference pathway (all organisms)

Interactions and regulation
  Key: -> activation, -| inhibition, => induced expression, =| repressed expression, --- binding, -+- dissociation, ..> indirect effect, -/- lost interaction, ... state change.
  GNRH -> GNRHR
  GNRHR -> GNAS; GNAQ/GNA11
  GNAS -> ADCY1 group (ADCY1, ADCY2, ADCY3, ADCY4, ADCY5, ADCY6, ADCY7, ADCY8, ADCY9)
  ADCY1 group is linked to PKA via 3',5'-Cyclic AMP
  PKA -> ATF4 (phosphorylation)
  GNAQ/GNA11 -> PLCB
  PLCB is linked to ITPR1/ITPR2/ITPR3 via D-myo-Inositol 1,4,5-trisphosphate
  PLCB is linked to PRKCA/PRKCB/PRKCD via Diacylglycerol
  ITPR1/ITPR2/ITPR3 is linked to CALM via Calcium cation
  CALM -> CAMK2
  PRKCA/PRKCB/PRKCD ..> MAP3K1 group (MAP3K1, MAP3K2, MAP3K3, MAP3K4); MAPK7; PLA2G4; PLD1_2; SRC; PTK2B; MMP14
  PRKCA/PRKCB/PRKCD -> RAF1 (phosphorylation)
  MAP3K1 group -> MAP2K3/MAP2K6 (phosphorylation)
  MAP2K3/MAP2K6 -> P38 (phosphorylation)
  MMP14 --- MMP2
  MMP2 -> HBEGF
  HBEGF -> EGFR
  EGFR -> GRB2
  GRB2 -> SOS
  SOS -> HRAS/KRAS/NRAS
  HRAS/KRAS/NRAS -> RAF1
  RAF1 -> MAP2K1/MAP2K2 (phosphorylation)
  MAP2K1/MAP2K2 -> ERK (phosphorylation)
  ERK -> ELK1; EGR1 (phosphorylation)
  SRC ..> CDC42
  SRC -> EGFR (phosphorylation)
  SRC -> HRAS/KRAS/NRAS (indirect effect)
  CDC42 ..> MAP3K1
  MAP3K1 -> MAP2K4/MAP2K7 (phosphorylation)
  MAP2K4/MAP2K7 -> JNK (phosphorylation)
  JNK -> JUN (phosphorylation)

Orthologs on the map
  phospholipase D1/2 (PLD1_2, K01115) [EC 3.1.4.4]: human PLD1, PLD2; budding yeast SPO14
  matrix metalloproteinase-2 (gelatinase A) (MMP2, K01398) [EC 3.4.24.24]: human MMP2
  calmodulin (CALM, K02183): human CALML6, CALML5, CALM1, CALM2, CALM3, CALML3, CALML4; budding yeast CMD1
  classical protein kinase C alpha type (PRKCA, K02677) [EC 2.7.11.13]: human PRKCA, PRKCB, PRKCG; budding yeast PKC1
  GTPase HRas (HRAS, K02833): human HRAS
  son of sevenless (SOS, K03099): human SOS1, SOS2; budding yeast CDC25
  gonadotropin-releasing hormone receptor (GNRHR, K04280): human GNRHR
  protein kinase A (PKA, K04345) [EC 2.7.11.11]: human PRKACA, PRKACB, PRKACG, PRKX; budding yeast TPK1, TPK3, TPK2
  epidermal growth factor receptor (EGFR, ERBB1, K04361) [EC 2.7.10.1]: human EGFR
  growth factor receptor-bound protein 2 (GRB2, K04364): human GRB2
  RAF proto-oncogene serine/threonine-protein kinase (RAF1, K04366) [EC 2.7.11.1]: human RAF1
  mitogen-activated protein kinase kinase 1 (MAP2K1, MEK1, K04368) [EC 2.7.12.2]: human MAP2K1
  mitogen-activated protein kinase kinase 2 (MAP2K2, MEK2, K04369) [EC 2.7.12.2]: human MAP2K2
  mitogen-activated protein kinase 1/3 (ERK, MAPK1_3, K04371) [EC 2.7.11.24]: human MAPK1, MAPK3; budding yeast FUS3, KSS1
  cyclic AMP-dependent transcription factor ATF-4 (ATF4, CREB2, K04374): human ATF4
  ETS domain-containing protein Elk-1 (ELK1, K04375): human ELK1
  cell division control protein 42 (CDC42, K04393): human CDC42; budding yeast CDC42
  mitogen-activated protein kinase kinase kinase 1 (MAP3K1, MEKK1, K04416) [EC 2.7.11.25]: human MAP3K1
  mitogen-activated protein kinase kinase kinase 2 (MAP3K2, MEKK2, K04420) [EC 2.7.11.25]: human MAP3K2
  mitogen-activated protein kinase kinase kinase 3 (MAP3K3, MEKK3, K04421) [EC 2.7.11.25]: human MAP3K3
  mitogen-activated protein kinase kinase kinase 4 (MAP3K4, MEKK4, K04428) [EC 2.7.11.25]: human MAP3K4
  mitogen-activated protein kinase kinase 4 (MAP2K4, MKK4, K04430) [EC 2.7.12.2]: human MAP2K4
  mitogen-activated protein kinase kinase 7 (MAP2K7, MKK7, K04431) [EC 2.7.12.2]: human MAP2K7
  mitogen-activated protein kinase kinase 3 (MAP2K3, MKK3, K04432) [EC 2.7.12.2]: human MAP2K3
  mitogen-activated protein kinase kinase 6 (MAP2K6, MKK6, K04433) [EC 2.7.12.2]: human MAP2K6
  mitogen-activated protein kinase 8/9/10 (c-Jun N-terminal kinase) (JNK, K04440) [EC 2.7.11.24]: human MAPK8, MAPK9, MAPK10
  p38 MAP kinase (P38, K04441) [EC 2.7.11.24]: human MAPK14, MAPK11, MAPK13, MAPK12; budding yeast HOG1
  transcription factor AP-1 (JUN, K04448): human JUN
  mitogen-activated protein kinase 7 (MAPK7, K04464) [EC 2.7.11.24]: human MAPK7; budding yeast SLT2
  calcium/calmodulin-dependent protein kinase (CaM kinase) II (CAMK2, K04515) [EC 2.7.11.17]: human CAMK2A, CAMK2B, CAMK2D, CAMK2G
  guanine nucleotide-binding protein G(s) subunit alpha (GNAS, K04632): human GNAS
  guanine nucleotide-binding protein G(q) subunit alpha (GNAQ, K04634): human GNAQ
  guanine nucleotide-binding protein subunit alpha-11 (GNA11, K04635): human GNA11
  voltage-dependent calcium channel L type alpha-1C (CACNA1C, CAV1.2, K04850): human CACNA1C
  voltage-dependent calcium channel L type alpha-1D (CACNA1D, CAV1.3, K04851): human CACNA1D
  voltage-dependent calcium channel L type alpha-1F (CACNA1F, CAV1.4, K04853): human CACNA1F
  voltage-dependent calcium channel L type alpha-1S (CACNA1S, CAV1.1, K04857): human CACNA1S
  inositol 1,4,5-triphosphate receptor type 1 (ITPR1, K04958): human ITPR1
  inositol 1,4,5-triphosphate receptor type 2 (ITPR2, K04959): human ITPR2
  inositol 1,4,5-triphosphate receptor type 3 (ITPR3, K04960): human ITPR3
  follitropin subunit beta (FSHB, K05250): human FSHB
  gonadotropin-releasing hormone (GNRH, K05252): human GNRH1, GNRH2
  tyrosine-protein kinase Src (SRC, K05704) [EC 2.7.10.2]: human SRC
  phosphatidylinositol phospholipase C, beta (PLCB, K05858) [EC 3.1.4.11]: human PLCB1, PLCB2, PLCB3, PLCB4
  focal adhesion kinase 2 (PTK2B, FAK2, K05871) [EC 2.7.10.2]: human PTK2B
  novel protein kinase C delta type (PRKCD, K06068) [EC 2.7.11.13]: human PRKCD, PRKCE, PRKCH, PRKCQ
  matrix metalloproteinase-14 (membrane-inserted) (MMP14, K07763) [EC 3.4.24.80]: human MMP14
  GTPase KRas (KRAS, KRAS2, K07827): human KRAS; budding yeast RAS2, RAS1
  GTPase NRas (NRAS, K07828): human NRAS
  adenylate cyclase 1 (ADCY1, K08041) [EC 4.6.1.1]: human ADCY1
  adenylate cyclase 2 (ADCY2, K08042) [EC 4.6.1.1]: human ADCY2
  adenylate cyclase 3 (ADCY3, K08043) [EC 4.6.1.1]: human ADCY3
  adenylate cyclase 4 (ADCY4, K08044) [EC 4.6.1.1]: human ADCY4
  adenylate cyclase 5 (ADCY5, K08045) [EC 4.6.1.1]: human ADCY5
  adenylate cyclase 6 (ADCY6, K08046) [EC 4.6.1.1]: human ADCY6
  adenylate cyclase 7 (ADCY7, K08047) [EC 4.6.1.1]: human ADCY7
  adenylate cyclase 8 (ADCY8, K08048) [EC 4.6.1.1]: human ADCY8
  adenylate cyclase 9 (ADCY9, K08049) [EC 4.6.1.1]: human ADCY9
  lutropin subunit beta (LHB, K08521): human LHB
  glycoprotein hormones alpha chain (CGA, K08522): human CGA
  heparin-binding EGF-like growth factor (HBEGF, K08523): human HBEGF
  early growth response protein 1 (EGR1, K09203): human EGR1
  cytosolic phospholipase A2 (PLA2G4, CPLA2, K16342) [EC 3.1.1.4]: human PLA2G4B, PLA2G4E, PLA2G4F, PLA2G4D, PLA2G4A, PLA2G4C, JMJD7-PLA2G4B
  classical protein kinase C beta type (PRKCB, K19662) [EC 2.7.11.13]: human PRKCB

Compounds
  Calcium cation (C00076)
  Diacylglycerol (C00165)
  Arachidonate (C00219)
  Phosphatidate (C00416)
  3',5'-Cyclic AMP (C00575)
  D-myo-Inositol 1,4,5-trisphosphate (C01245)

Name of this pathway: GnRH signaling pathway
KEGG reference pathway map04912
Class: Organismal Systems > Endocrine system

Gonadotropin-releasing hormone (GnRH) secretion from the hypothalamus acts upon its receptor in the anterior pituitary to regulate the production and release of the gonadotropins, LH and FSH. The GnRHR is coupled to Gq/11 proteins to activate phospholipase C which transmits its signal to diacylglycerol (DAG) and inositol 1,4,5-trisphosphate (IP3). DAG activates the intracellular protein kinase C (PKC) pathway and IP3 stimulates release of intracellular calcium. In addition to the classical Gq/11, coupling of Gs is occasionally observed in a cell-specific fashion. Signaling downstream of protein kinase C (PKC) leads to transactivation of the epidermal growth factor (EGF) receptor and activation of mitogen-activated protein kinases (MAPKs), including extracellular-signal-regulated kinase (ERK), Jun N-terminal kinase (JNK) and p38 MAPK. Active MAPKs translocate to the nucleus, resulting in activation of transcription factors and rapid induction of early genes.

Network elements (human)
  GnRH-GnRHR-PLCB-PKC signaling pathway (N00873)

Related pathways
  MAPK signaling pathway (map04010)
  Calcium signaling pathway (map04020)
  cAMP signaling pathway (map04024)
  Cytokine-cytokine receptor interaction (map04060)
  Neuroactive ligand-receptor interaction (map04080)

References
  Ruf F and Sealfon SC. Genomics view of gonadotrope signaling circuits. Trends Endocrinol Metab 15:331-8 (2004) doi:10.1016/j.tem.2004.07.008
  Harrison GS et al. Gonadotropin-releasing hormone and its receptor in normal and malignant cells. Endocr Relat Cancer 11:725-48 (2004) doi:10.1677/erc.1.00777
  Pawson AJ and McNeilly AS. The pituitary effects of GnRH. Anim Reprod Sci 88:75-94 (2005) doi:10.1016/j.anireprosci.2005.05.010
  DeGroot LJ and Jameson JL (ed). Endocrinology (Fifth edition) Elsevier Saunders (2006)
  Naor Z et al. Activation of MAPK cascades by G-protein-coupled receptors: the case of gonadotropin-releasing hormone receptor. Trends Endocrinol Metab 11:91-9 (2000) doi:10.1016/S1043-2760(99)00232-5
  Ruf F et al. Structure of the GnRH receptor-stimulated signaling network: insights from genomics. Front Neuroendocrinol 24:181-99 (2003) doi:10.1016/S0091-3022(03)00027-X
  Farshori PQ et al. Activation and nuclear translocation of PKCdelta, Pyk2 and ERK1/2 by gonadotropin releasing hormone in HEK293 cells. J Steroid Biochem Mol Biol 85:337-47 (2003) doi:10.1016/S0960-0760(03)00226-7
  Shah BH and Catt KJ. Matrix metalloproteinases in reproductive endocrinology. Trends Endocrinol Metab 15:47-9 (2004) doi:10.1016/j.tem.2004.01.004
  Roelle S et al. Matrix metalloproteinases 2 and 9 mediate epidermal growth factor receptor transactivation by gonadotropin-releasing hormone. J Biol Chem 278:47307-18 (2003) doi:10.1074/jbc.M304377200
  Naor Z. Signaling by G-protein-coupled receptor (GPCR): studies on the GnRH receptor. Front Neuroendocrinol 30:10-29 (2009) doi:10.1016/j.yfrne.2008.07.001
  PubMed ids linked to this entry: 10707049, 12943720, 12963732, 14596811, 15080147, 15350605, 15613448, 15982836, 18708085
